An enzyme class
Reactions measured:
- ATP + 1D-myo-Inositol 1,3,4-trisphosphate <-> ADP + 1D-myo-Inositol 1,3,4,5-tetrakisphosphate
- ATP + 1D-myo-Inositol 1,3,4-trisphosphate <-> ADP + 1D-myo-Inositol 1,3,4,6-tetrakisphosphate
- ATP + 1D-myo-Inositol 3,4,5,6-tetrakisphosphate <-> ADP + 1D-myo-Inositol 1,3,4,5,6-pentakisphosphate

EC 2.7.1.134, inositol-tetrakisphosphate 1-kinase (SABIO-RK enzyme)
Other names: 1D-myo-inositol-trisphosphate 6-kinase; ATP:1D-myo-inositol-3,4,5,6-tetrakisphosphate 1-phosphotransferase; 1D-myo-inositol-tetrakisphosphate 1-kinase; inositol-trisphosphate 6-kinase; ATP:1D-myo-inositol-1,3,4-trisphosphate 6-phosphotransferase; inositol-trisphosphate 5-kinase; 1D-myo-inositol-trisphosphate 5-kinase; ATP:1D-myo-inositol-1,3,4-trisphosphate 5-phosphotransferase
Class: Transferases > Transferring phosphorous-containing groups > Phosphotransferases with an alcohol group as acceptor